4'-phosphooxetanocin A phosphatase
Rhea reaction RHEA:81367

Enzyme classification: EC 3.1.3.112, 4'-phosphooxetanocin A phosphatase
Equation: 4'-phosphooxetanocin A + H2O = oxetanocin A + phosphate
Left side:
- 4'-phosphooxetanocin A [oxetanocin A 4-phosphate(2−)]: CHEBI:85720; formula C10H12N5O6P, charge -2; SMILES Nc1ncnc2c1ncn2[C@@H]1O[C@H](COP(=O)([O-])[O-])[C@H]1CO
- H2O [water]: CHEBI:15377; formula H2O, charge 0; SMILES O
Right side:
- oxetanocin A: CHEBI:86012; formula C10H13N5O3, charge 0; SMILES Nc1ncnc2c1ncn2[C@@H]1O[C@H](CO)[C@H]1CO
- phosphate [hydrogenphosphate]: CHEBI:43474; formula HO4P, charge -2; SMILES O=P([O-])([O-])O
Reaction SMILES (left to right): [H][C@]1(COP(=O)([O-])[O-])O[C@@]([H])(N2C=NC3=C(N)N=CN=C32)[C@@H]1CO.[H]O[H]>>[H][C@]1(CO)O[C@@]([H])(N2C=NC3=C(N)N=CN=C32)[C@@H]1CO.O=P([O-])([O-])O
Status: approved, chemically balanced.
Cross-references: MetaCyc RXN-24392; KEGG R13364

Enzymes curated in Swiss-Prot (1 proteins, 1 organisms):
- Priestia megaterium (Bacillus megaterium): oxsA, 4'-phosphooxetanocin A phosphatase (O24769; physiological direction left-to-right; experimental; PMID:27849620, PMID:28346939)

Literature: PMID:28346939
